MNXR96812: Coniferyl alcohol dehydrogenase

Reaction: NADH + H(+) + (E)-coniferaldehyde = (E)-coniferol + NAD(+)
Mass and charge balanced.
Compounds:
- NADH (MNXM10; chebi:57945), C21H27N7O14P2, charge -2, SMILES NC(=O)C1=CN([C@@H]2O[C@H](COP(=O)([O-])OP(=O)([O-])OC[C@H]3O[C@@H](N4C=NC5=C4N=CN=C5N)[C@H](O)[C@@H]3O)[C@@H](O)[C@H]2O)C=CC1
- H(+) (MNXM1; mnx:PROTON), H, charge 1, SMILES [H+]
- (E)-coniferaldehyde (MNXM858; chebi:16547), C10H10O3, charge 0, SMILES COC1=CC(/C=C/C=O)=CC=C1O
- (E)-coniferol (MNXM880; chebi:17745), C10H12O3, charge 0, SMILES COC1=CC(/C=C/CO)=CC=C1O
- NAD(+) (MNXM8; chebi:57540), C21H26N7O14P2, charge -1, SMILES NC(=O)C1=CC=C[N+]([C@@H]2O[C@H](COP(=O)([O-])OP(=O)([O-])OC[C@H]3O[C@@H](N4C=NC5=C4N=CN=C5N)[C@H](O)[C@@H]3O)[C@@H](O)[C@H]2O)=C1

The same reaction in each source database:
- BiGG COALCDH (Coniferyl alcohol dehydrogenase): H+ + Nicotinamide adenine dinucleotide - reduced + Coniferyl aldehyde = Nicotinamide adenine dinucleotide + Coniferol
- ModelSEED rxn12675 (coniferyl-alcohol dehydrogenase; COALCDH): NAD + Coniferol = NADH + H+ + Ferulaldehyde
